Relations of Homo sapiens KL in HumanCyc, through Pathway Commons
The pairs below are inferred automatically from reactions and complexes. Any citations are for those, not for the pair itself.

KL catalyses a step that precedes the step catalysed by SULT1C3; SULT1E1.
KL controls consumption of beta-D-glucosiduronic acid.
KL controls production of D-glucopyranuronic acid; alcohol.